Organism: Pseudomonas aeruginosa PAO1
Location: Unknown
General function: iron-sulfur cluster assembly
Specific function: ferric iron binding

Protein: conserved hypothetical protein (PA5275); also called cyaY